Reaction: xanthosine (MNXM1103769) + H2O (WATER) = xanthine (MNXM174) + beta-D-ribofuranose (MNXM3548)
Mass and charge balanced.

The same reaction in each source database:
- ModelSEED: H2O + Xanthosine = XAN + beta-D-Ribofuranose

Names: Xanthosine ribohydrolase; R02143; purine nucleosidase
EC numbers: 3.2.2.1 (purine nucleosidase)
Source identifiers: ModelSEED rxn15307
MetaNetX MNXR173282
